fatty acyl-CoA
Type: small molecule
Organism: Homo sapiens
Identifier: CHEBI:37554

Curated causal relations that act on it:
SLC27A2 (Long-chain fatty acid transport protein 2) up-regulates the quantity of fatty acyl-CoA (small molecule) by chemical modification.
  Evidence (PMID 10198260; Homo sapiens): Very-long-chain acyl-CoA synthetases (VLCS) activate very-long-chain fatty acids (VLCFA) containing 22 or more carbons to their CoA derivatives.